MNXR200841: reaction in the MetaNetX namespace

Reaction: S-adenosyl-L-homocysteine + avenanthramide B + H(+) = avenanthramide C + S-adenosyl-L-methionine
Mass and charge balanced.

The same reaction in each source database:
- Rhea 66912: avenanthramide C + S-adenosyl-L-methionine = avenanthramide B + S-adenosyl-L-homocysteine + H(+)
